Relations of Homo sapiens PEX5 in PhosphoSitePlus, through Pathway Commons

PEX5 has its phosphorylation controlled by ATM [PMID 26344566].
PEX5 has its state changed by ATM [PMID 26344566, 30700497, 31131315, 31356149].